Automatic matches of the figure's words to Homo sapiens gene names (unchecked): KIR2DS2, FYN, LCK, SRC, ZAP70, SYK

Caption: Model for Nitr9L–Dap12 activation of cytotoxic cells. The NK cell-activating pathway in humans is shown in the context of ligand recognition by the activating NK receptor KIR2DS2. DAP12 forms a dimer via two pairs of extracellular cysteines (dotted lines) and associates via complementary charges in the transmembrane domain of the activating NK receptor. Upon cross-linking, LCK/FYN phosphorylates the ITAM within the cytoplasmic tail of DAP12 that initiates the PI3K→ERK signal transduction pathway leading to cytokine release and cytotoxicity. A model for Nitr9L–Dap12 activation of cytotoxic cells parallels this process. Zebrafish Dap12 possesses the requisite cysteines for dimerization as well as the potential to interact with Nitr9L via complementary charges in transmembrane domains (; ). In this study, it is shown that Nitr9L and Dap12 can physically associate and that cross-linking Nitr9L results in increased phosphorylation of AKT and ERK (). Components of the signaling pathway, which have been shown to be downstream of cross-linking Nitr9L/Dap12, are indicated (gray background). Cytoplasmic signaling components predicted to be associated with Nitr9L/Dap12 signaling are listed in black text
Paper: The zebrafish activating immune receptor Nitr9 signals via Dap12. Sheng Wei, et al. Immunogenetics. ;59(10):813-821. PMC3709248, F4
Pathway figure: Nitr9L–Dap12 activation of cytotoxic cells
